Automatic matches of the figure's words to Homo sapiens gene names (unchecked): OPN1LW, HMGA1, RPS6KA3

Caption: Expanding High Mobility Group A1 (HMGA1) chromatin functions. HMGA1 participates in the chromatin opening process by displacing histone H1 from chromatin via a competitive mechanism. Once bound to nucleosomes and/or DNA, HMGA1 is involved in the recruitment of transcription factors (TFs) and in the formation of protein platforms for the landing of other chromatin proteins [,]. In this work, we provided evidence that in triple negative breast cancer (TNBC) cells HMGA1 could be an essential co-factor for conveying onto chromatin ribosomal protein S6 kinase alpha-3 (RSK2) and CREB-binding protein (CBP) activities.
Paper: HMGA1 Modulates Gene Transcription Sustaining a Tumor Signalling Pathway Acting on the Epigenetic Status of Triple-Negative Breast Cancer Cells. Carlotta Penzo, et al. Cancers (Basel). 2019 Aug;11(8):1105. PMC6721465, Figure 9
Pathway figure: Expanding High Mobility Group A1 (HMGA1) chromatin functions
